Pathway figure: Olaparib induced senescence under P16 or P53 dependent manner in ovarian cancer
Paper: Olaparib induced senescence under P16 or P53 dependent manner in ovarian cancer. Zehua Wang, et al. J Gynecol Oncol. 2019 Mar;30(2):e26. PMC6393639, F6
Automatic matches of the figure's words to Homo sapiens gene names (unchecked): CCND3, CDK6, CDK4

Caption: SASP, senescence-associated secretory phenotype.
